dTDP-β-L-evernitrose biosynthesis

Organisms with evidence: Micromonospora carbonacea
Source: MetaCyc
The source copy stores no step order; order and directions below are inferred from shared metabolites.

Identifier: PWY-7439
Synonyms: dTDP-β-L-evernitrose biosynthesis
Pathway class: dTDP-sugar Biosynthesis
Expected taxonomic range: Actinobacteria

Reactions in order:
1. S-adenosyl-L-methionine + dTDP-β-L-4-epi-vancosamine => dTDP-β-L-evernosamine + S-adenosyl-L-homocysteine + H+ (EC 2.1.1.-; RXN-15232)
   no enzyme is linked to this step in the database
2. dTDP-β-L-evernosamine + NADPH + oxygen => dTDP-N-hydroxy-β-L-evernosamine + NADP+ + H2O (RXN-15228)
   enzyme: vancosamine nitrososynthase [Micromonospora carbonacea], encoded by evdC (MCAG_03664); cofactors: FAD
3. dTDP-N-hydroxy-β-L-evernosamine + NADPH + H+ + oxygen => dTDP-2,3,6-trideoxy-3-C-methyl-4-O-methyl-3-nitroso-β-L-arabino-hexopyranose + NADP+ + 2 H2O (RXN-15229)
   enzyme: vancosamine nitrososynthase [Micromonospora carbonacea], encoded by evdC (MCAG_03664); cofactors: FAD
4. dTDP-2,3,6-trideoxy-3-C-methyl-4-O-methyl-3-nitroso-β-L-arabino-hexopyranose + oxygen + a reduced unknown electron carrier => dTDP-β-L-evernitrose + H2O + an oxidized unknown electron carrier (RXN-15231; spontaneous)

Genes (1): evdC
